lavender oil
Homo sapiens, Comparative Toxicogenomics Database, MeSH C045718

Lavender oil results in increased expression of mRNA:
- CTSD, GREB1 (PMID 31393563)

Lavender oil results in increased activity of protein:
- ESR1 (PMID 31393563)

Interactions in context:
- lavender oil inhibits the reaction [Testosterone results in increased activity of AR protein] (PMID 31393563)
- Fulvestrant inhibits the reaction [lavender oil results in increased expression of CTSD mRNA] (PMID 31393563)
- lavender oil inhibits the reaction [Testosterone results in increased expression of CYP4F8 mRNA] (PMID 31393563)
- Fulvestrant inhibits the reaction [lavender oil results in increased expression of GREB1 mRNA] (PMID 31393563)
- lavender oil inhibits the reaction [Testosterone results in increased expression of SEC14L2 mRNA] (PMID 31393563)
- lavender oil inhibits the reaction [TNF protein results in increased expression of SELE mRNA] (PMID 29276222)
- lavender oil inhibits the reaction [Testosterone results in increased expression of UGT2B28 mRNA] (PMID 31393563)

Effects on cell and tissue processes:
- lavender oil inhibits the reaction [Testosterone results in increased positive regulation of androgen receptor activity], in Breast, Cell Line (PMID 31393563)
- lavender oil results in increased positive regulation of intracellular estrogen receptor signaling pathway, in Breast, MCF-7 Cells (PMID 31393563)
- lavender oil results in increased thelarche, in Breast (PMID 31393563)
